Proposed model illustrating mechanisms of USP39 regulating the proliferation, apoptosis and metastasis of non-small lung cancer cells via regulating the p53 pathway
Knocking down USP39 Inhibits the Growth and Metastasis of Non-Small-Cell Lung Cancer Cells through Activating the p53 Pathway. Jiahui Yuan, et al. Int J Mol Sci. 2020 Dec;21(23):8949. PMC7728369, Figure 7

Candidate Homo sapiens genes, from OCR of the figure and alias matching: USP39, MMP2, MMP9
